Curated chemical-gene interactions, Comparative Toxicogenomics Database
Organism: Mus musculus

The compound results in increased expression of mRNA:
- Axin1, Ccne2, Cdh1, Cflar, Cntn1, E2f2, Fnta, Gdf15, Has1, Hipk2, Lama3, Mmp12, Mstn, Pitx2, Rela (PMID 26921506)

The compound results in decreased expression of mRNA:
- Adamts1, Fst, Gdf10, Kcnj2, Tgfbr2 (PMID 26921506)
- Myc (PMID 25982114)

The compound results in decreased expression of protein:
- Myc (PMID 25982114)
- Rela (PMID 27381264)

The compound results in increased cleavage of protein:
- Casp3 (PMID 26921506)

The compound results in decreased activity of protein:
- Wnt3a (PMID 26921506)

Interactions in context:
- the compound inhibits the reaction [BRD4 protein binds to CDK6 promoter] (PMID 25982114)
- the compound inhibits the reaction [BRD4 protein binds to MYC enhancer] (PMID 25982114)
- the compound inhibits the reaction [BRD4 protein binds to MYC promoter] (PMID 25982114)
- the compound inhibits the reaction [BRD4 protein binds to PECAM1 promoter] (PMID 25982114)
- catalase-polyethylene glycol inhibits the reaction [the compound results in increased cleavage of CASP3 protein] (PMID 27381264)
- the compound results in increased expression of and affects the localization of CDH1 protein (PMID 26921506)
- the compound inhibits the reaction [Fluorouracil results in increased expression of CXCL1 mRNA] (PMID 27194111)
- the compound inhibits the reaction [Fluorouracil results in increased expression of CXCL1 protein] (PMID 27194111)
- the compound inhibits the reaction [Fluorouracil results in increased expression of CXCL2 mRNA] (PMID 27194111)
- the compound inhibits the reaction [[lipopolysaccharide, Escherichia coli O111 B4 co-treated with IFNG protein] results in increased expression of IL12B mRNA] (PMID 26718586)
- the compound inhibits the reaction [[lipopolysaccharide, Escherichia coli O111 B4 co-treated with IFNG protein] results in increased expression of IL1B mRNA] (PMID 26718586)
- the compound inhibits the reaction [[lipopolysaccharide, Escherichia coli O111 B4 co-treated with IFNG protein] results in increased expression of NOS2 mRNA] (PMID 26718586)
- the compound inhibits the reaction [[lipopolysaccharide, Escherichia coli O111 B4 co-treated with IFNG protein] results in increased expression of TNF mRNA] (PMID 26718586)

Effects on cell and tissue processes:
- the compound results in decreased alpha-tubulin acetylation, in Macrophages, Cell Line (PMID 26718586)
- the compound results in decreased cell migration, in Embryo, Mammalian, Palate, Mesoderm, Cells, Cultured (PMID 26921506)
- the compound results in decreased cell population proliferation, in Embryo, Mammalian, Palate, Mesoderm, Cells, Cultured (PMID 26921506)
- the compound inhibits the reaction [Fluorouracil results in increased histone acetyltransferase activity], in Colon (PMID 27194111)
- the compound results in decreased histone H3 acetylation, in Embryo, Mammalian, Cell Line, Tumor (PMID 27381264)
- the compound results in increased histone H3 acetylation, in Macrophages, Cell Line (PMID 26718586)
- the compound inhibits the reaction [trichostatin A results in increased histone H3-K9 acetylation], in Fibroblasts, Cell Line (PMID 20534345)
- the compound results in decreased histone H3-K9 acetylation, in Fibroblasts, Cell Line (PMID 20534345)
- the compound results in decreased histone H3-K9 acetylation, in Embryo, Mammalian, Palate, Mesoderm, Cells, Cultured (PMID 26921506)
- the compound inhibits the reaction [trichostatin A results in increased histone H4-K12 acetylation], in Fibroblasts, Cell Line (PMID 20534345)
- the compound results in decreased histone H4-K12 acetylation, in Fibroblasts, Cell Line (PMID 20534345)
- the compound inhibits the reaction [[lipopolysaccharide, Escherichia coli O111 B4 co-treated with IFNG protein] results in increased positive regulation of NIK/NF-kappaB signaling], in Macrophages, Cell Line (PMID 26718586)
- the compound results in increased reactive oxygen species biosynthetic process, in Embryo, Mammalian, Cell Line, Tumor (PMID 27381264)

Compound: 4-(4-((5-(4,5-dimethyl-2-nitrophenyl)-2-furanyl)methylene)-4,5-dihydro-3-methyl-5-oxo-1H-pyrazol-1-yl)benzoic acid (MeSH C584509)
